# phospholipase/carboxylesterase
KEGG ortholog K06999

Functional classification:
- KEGG Orthology (KO) > Not Included in Pathway or Brite > Unclassified: metabolism > Others

Genes in model organisms:
- Homo sapiens (human): LYPLAL1
- Mus musculus (house mouse): Lyplal1
- Drosophila melanogaster (fruit fly): CG6567
- Saccharomyces cerevisiae (budding yeast): TML25
- Escherichia coli K-12 MG1655: ypfH
- Bacillus subtilis subsp. subtilis 168: yodD
- Danio rerio (zebrafish): lyplal1, 797125
- Pseudomonas aeruginosa PAO1: PA3859
- Synechocystis sp. PCC 6803: sll1284

Cross-references:
- COG: COG0400

References:
- Towe S et al. The MarR-type repressor MhqR (YkvE) regulates multiple dioxygenases/glyoxalases and an azoreductase which confer resistance to 2-methylhydroquinone and catechol in Bacillus subtilis. Mol Microbiol 66:40-54 (2007) doi:10.1111/j.1365-2958.2007.05891.x
- Nguyen VD et al. Transcriptome and proteome analyses in response to 2-methylhydroquinone and 6-brom-2-vinyl-chroman-4-on reveal different degradation systems involved in the catabolism of aromatic compounds in Bacillus subtilis. Proteomics 7:1391-408 (2007) doi:10.1002/pmic.200700008
